Populus tremuloides pollen Drug Metabolism (SMP0128325)

Organism: Homo sapiens
Category: Metabolite Pathway / Metabolic

Compounds and other labels in the diagram:
Amino acids; Protein